Curated chemical-gene interactions, Comparative Toxicogenomics Database
Organism: Rattus norvegicus

The compound binds to protein:
- Drd2 (PMID 11927170)

Interactions in context:
- the compound inhibits the reaction [Bromocriptine results in increased expression of ABCB1 protein] (PMID 9111066)
- the compound inhibits the reaction [N-n-propylnorapomorphine results in increased expression of ABCB1 protein] (PMID 9111066)
- the compound inhibits the reaction [Quinpirole results in increased expression of ABCB1 protein] (PMID 9111066)
- the compound inhibits the reaction [Bromocriptine results in increased activity of ABCB1B promoter] (PMID 9111066)
- the compound inhibits the reaction [N-n-propylnorapomorphine results in increased activity of ABCB1B promoter] (PMID 9111066)
- the compound inhibits the reaction [Quinpirole results in increased activity of ABCB1B promoter] (PMID 9111066)
- the compound inhibits the reaction [Norepinephrine results in increased activity of ADRA1A protein] (PMID 10416824)
- the compound inhibits the reaction [A 86929 promotes the reaction [DRD1 protein results in increased chemical synthesis of Cyclic AMP]] (PMID 8558425)
- 8-fluoro-12-(4-methylpiperazin-1-yl)-6H-(1)benzothieno(2,3-b)(1,5)benzodiazepine inhibits the reaction [the compound binds to DRD2 protein] (PMID 11927170)
- Amphetamine inhibits the reaction [the compound binds to DRD2 protein] (PMID 2018630)
- Caffeine inhibits the reaction [N-Methyl-3,4-methylenedioxyamphetamine promotes the reaction [the compound binds to DRD2 protein]] (PMID 16889759)
- Cocaine affects the reaction [the compound binds to DRD2 protein] (PMID 17161392)
- Haloperidol inhibits the reaction [the compound binds to DRD2 protein] (PMID 11927170)
- manganese chloride inhibits the reaction [DRD2 protein binds to the compound] (PMID 21484877)
- N-Methyl-3,4-methylenedioxyamphetamine promotes the reaction [the compound binds to DRD2 protein] (PMID 16889759)
- perospirone inhibits the reaction [the compound binds to DRD2 protein] (PMID 1975278)
- Pilocarpine inhibits the reaction [the compound binds to DRD2 protein] (PMID 16137708)
- Pilocarpine promotes the reaction [the compound binds to DRD2 protein] (PMID 14559291)
- Remoxipride inhibits the reaction [the compound binds to DRD2 protein] (PMID 6149133)
- the compound inhibits the reaction [Cocaine promotes the reaction [[DRD2 protein results in increased phosphorylation of TH protein] which results in increased abundance of Dopamine]] (PMID 20729865)
- the compound binds to and results in decreased activity of HTR1A protein (PMID 2207497)

Compound: Spiperone (MeSH D013134)
